Organism: Burkholderia ambifaria (strain ATCC BAA-244 / DSM 16087 / CCUG 44356 / LMG 19182 / AMMD) (Burkholderia cepacia (strain AMMD))

Sub-pathway: UDP from UMP (UMPK route)
Step 1 of 1: Uridylate kinase, gene pyrH (Bamb_2050), UniProt Q0BE17, EC 2.7.4.22
  UMP + ATP = UDP + ADP [RHEA:24400]
  Regulation: Inhibited by UTP.
  Location: Cytoplasm
  Function: Catalyzes the reversible phosphorylation of UMP to UDP.
  Evidence for the pathway: by sequence model

Sub-pathway: CTP from UDP
Step 2 of 2: CTP synthase, gene pyrG (Bamb_2146), UniProt Q0BDS1, EC 6.3.4.2
  UTP + L-glutamine + ATP + H2O = CTP + L-glutamate + ADP + phosphate + 2 H(+) [RHEA:26426]
  L-glutamine + H2O = L-glutamate + NH4(+) [RHEA:15889]
  UTP + NH4(+) + ATP = CTP + ADP + phosphate + 2 H(+) [RHEA:16597]
  Regulation: Allosterically activated by GTP, when glutamine is the substrate; GTP has no effect on the reaction when ammonia is the substrate. The allosteric effector GTP functions by stabilizing the protein conformation that binds the tetrahedral intermediate(s) formed during glutamine hydrolysis. Inhibited by the product CTP, via allosteric rather than competitive inhibition.
  Evidence for the pathway: by sequence model

Pathway: CTP biosynthesis via de novo pathway (pyrimidine metabolism) in Burkholderia ambifaria (strain ATCC BAA-244 / DSM 16087 / CCUG 44356 / LMG 19182 / AMMD) (Burkholderia cepacia (strain AMMD)).
